etoxazole
Mus musculus, Comparative Toxicogenomics Database, MeSH C508136

Etoxazole results in increased expression of mRNA:
- Ar, Cyp17a1, Jun, Star (PMID 33618463)

Etoxazole results in increased phosphorylation of protein:
- Akt1, Mapk1, Mapk3 (PMID 33618463)

Etoxazole affects the expression of mRNA:
- Cyp17a1, Star (PMID 33618463)

Etoxazole results in decreased expression of mRNA:
- Jund (PMID 33618463)

Interactions in context:
- 2-(4-morpholinyl)-8-phenyl-4H-1-benzopyran-4-one inhibits the reaction [etoxazole results in increased phosphorylation of AKT1 protein] (PMID 33618463)
- pyrazolanthrone inhibits the reaction [etoxazole results in increased phosphorylation of AKT1 protein] (PMID 33618463)
- U 0126 promotes the reaction [etoxazole results in increased phosphorylation of AKT1 protein] (PMID 33618463)
- 2-(4-morpholinyl)-8-phenyl-4H-1-benzopyran-4-one inhibits the reaction [etoxazole results in increased phosphorylation of MAPK1 protein] (PMID 33618463)
- pyrazolanthrone inhibits the reaction [etoxazole results in increased phosphorylation of MAPK1 protein] (PMID 33618463)
- U 0126 inhibits the reaction [etoxazole results in increased phosphorylation of MAPK1 protein] (PMID 33618463)
- 2-(4-morpholinyl)-8-phenyl-4H-1-benzopyran-4-one inhibits the reaction [etoxazole results in increased phosphorylation of MAPK3 protein] (PMID 33618463)
- pyrazolanthrone inhibits the reaction [etoxazole results in increased phosphorylation of MAPK3 protein] (PMID 33618463)
- U 0126 inhibits the reaction [etoxazole results in increased phosphorylation of MAPK3 protein] (PMID 33618463)

Effects on cell and tissue processes:
- etoxazole results in decreased cell population proliferation, in Leydig Cells, Cell Line (PMID 33618463)
- etoxazole results in decreased cell population proliferation, in Sertoli Cells, Cell Line (PMID 33618463)
- etoxazole affects cellular calcium ion homeostasis, in Leydig Cells, Cell Line, Cytosol (PMID 33618463)
- etoxazole affects cellular calcium ion homeostasis, in Sertoli Cells, Cell Line, Cytosol (PMID 33618463)
- etoxazole affects cellular calcium ion homeostasis, in Leydig Cells, Cell Line, Mitochondria (PMID 33618463)
- etoxazole affects cellular calcium ion homeostasis, in Sertoli Cells, Cell Line, Mitochondria (PMID 33618463)
- etoxazole affects regulation of mitochondrial membrane potential, in Leydig Cells, Cell Line, Mitochondria (PMID 33618463)
- etoxazole affects regulation of mitochondrial membrane potential, in Sertoli Cells, Cell Line, Mitochondria (PMID 33618463)
